Pathway: molybdopterin biosynthesis
Organism: Helicobacter pylori (strain ATCC 700392 / 26695) (Campylobacter pylori)

Class: Cofactor biosynthesis

Member: GTP 3',8-cyclase, gene moaA (HP_0768), UniProt P56414, EC 4.1.99.22
  GTP + AH2 + S-adenosyl-L-methionine = (8S)-3',8-cyclo-7,8-dihydroguanosine 5'-triphosphate + 5'-deoxyadenosine + L-methionine + A + H(+) [RHEA:49576]
  Cofactors: [4Fe-4S] cluster
  Function: Catalyzes the cyclization of GTP to (8S)-3',8-cyclo-7,8-dihydroguanosine 5'-triphosphate.
  Evidence for the pathway: by sequence model
Member: Cyclic pyranopterin monophosphate synthase, gene moaC (HP_0798), UniProt Q48260, EC 4.6.1.17
  (8S)-3',8-cyclo-7,8-dihydroguanosine 5'-triphosphate = cyclic pyranopterin phosphate + diphosphate [RHEA:49580]
  Function: Catalyzes the conversion of (8S)-3',8-cyclo-7,8-dihydroguanosine 5'-triphosphate to cyclic pyranopterin monophosphate (cPMP).
  Evidence for the pathway: by sequence model
Member: Molybdopterin synthase catalytic subunit, gene moaE (HP_0800), UniProt P56422, EC 2.8.1.12
  2 [molybdopterin-synthase sulfur-carrier protein]-C-terminal-Gly-aminoethanethioate + cyclic pyranopterin phosphate + H2O = molybdopterin + 2 [molybdopterin-synthase sulfur-carrier protein]-C-terminal Gly-Gly + 2 H(+) [RHEA:26333]
  Function: Converts molybdopterin precursor Z into molybdopterin. This requires the incorporation of two sulfur atoms into precursor Z to generate a dithiolene group. The sulfur is provided by MoaD (By similarity).
Member: Molybdopterin adenylyltransferase, gene mog (HP_0799), UniProt P56421, EC 2.7.7.75
  molybdopterin + ATP + H(+) = adenylyl-molybdopterin + diphosphate [RHEA:31331]
  Function: Catalyzes the adenylation of molybdopterin as part of the biosynthesis of the molybdenum-cofactor.
